RHEA:65724: alkyl sulfatase

Enzyme classification: EC 1.14.11.77, alkyl sulfatase
Equation: pentyl sulfate + 2-oxoglutarate + O2 = pentanal + sulfate + succinate + CO2 + H(+)
Left side:
- pentyl sulfate [pentyl sulfate(1−)]: CHEBI:157687; formula C5H11O4S, charge -1; SMILES CCCCCOS(=O)(=O)[O-]
- 2-oxoglutarate [2-oxoglutarate(2−)]: CHEBI:16810; formula C5H4O5, charge -2; SMILES O=C([O-])CCC(=O)C(=O)[O-]
- O2 [dioxygen]: CHEBI:15379; formula O2, charge 0; SMILES O=O
Right side:
- pentanal: CHEBI:84069; formula C5H10O, charge 0; SMILES CCCCC=O
- sulfate: CHEBI:16189; formula O4S, charge -2; SMILES O=S(=O)([O-])[O-]
- succinate [succinate(2−)]: CHEBI:30031; formula C4H4O4, charge -2; SMILES O=C([O-])CCC(=O)[O-]
- CO2 [carbon dioxide]: CHEBI:16526; formula CO2, charge 0; SMILES O=C=O
- H(+) [hydron]: CHEBI:15378; formula H, charge 1; SMILES [H+]
Reaction SMILES (left to right): CCCCCOS(=O)(=O)[O-].O=C([O-])CCC(=O)C(=O)[O-].O=O>>[H]C(=O)CCCC.O=S(=O)([O-])[O-].O=C([O-])CCC(=O)[O-].O=C=O.[H+]
Status: approved, chemically balanced.
Cross-references: MetaCyc RXN-20182
Specific form of: a primary linear alkyl sulfate ester + 2-oxoglutarate + O2 = an aldehyde + sulfate + succinate + CO2 + H(+) (RHEA:65716)

Enzymes curated in Swiss-Prot (1 proteins, 1 organisms):
- Mycobacterium tuberculosis (strain ATCC 25618 / H37Rv): Rv3406, Alpha-ketoglutarate-dependent sulfate ester dioxygenase (P9WKZ1; experimental; PMID:23762287)

Literature: PMID:10913158, PMID:23762287
